Schematic modeling of the TcpB inhibition of TLR4 signaling
Mechanism of Bacterial Interference with TLR4 Signaling by Brucella Toll/Interleukin-1 Receptor Domain-containing Protein TcpB. Mohammed Alaidarous, et al. J Biol Chem. 2014 Jan 10;289(2):654-668. PMC3887194, FIGURE 13

Schematic modeling of the TcpB inhibition of TLR4 signaling. Oval shapes represent TcpB (orange), TLR4 (blue), MAL (yellow), and MyD88 (green). The model emphasizes the key findings from our study and is a simplified diagram of the signaling system. For example, the exact domains involved in the interactions between these proteins have not yet been clearly defined, and thus the model does not show specific domain interactions. A, a simplified representation of the TLR4 signaling pathway, showing the activation and dimerization of TLR4 creates a platform to form a complex with MAL and MyD88. B, the presence of TcpB causes suppression of the TLR4 signaling pathway, by forming a complex with TLR4, MAL, and MyD88.

Text mining of the figure suggests these Homo sapiens genes: TLR4, MAL, MYD88
